CEP70 (Homo sapiens): relations recorded in Comparative Toxicogenomics Database
Gene-to-gene relations here were derived automatically, often by joining two papers through a shared chemical. They need not mean that one gene acts on the other.

CEP70 has its expression controlled by NOG [PMID 27188386].
CEP70 is affected by (-)-epigallocatechin 3-gallate [PMID 22079256]; 3-methylcholanthrene [PMID 20348232]; Arsenic Trioxide [PMID 20458559]; CGP 52608 [PMID 28238834]; aflatoxin B1 [PMID 22100608]; aflatoxin M1 [PMID 30928695]; all-trans-retinoic acid [PMID 21934132, 33167477]; aristolochic acid A [PMID 33212167]; atrazine [PMID 22378314]; benzo[a]pyrene [PMID 21632981, 26238291, 27901495]; benzo[a]pyrene diol epoxide I [PMID 20018196]; bisphenol A [PMID 33376534]; clorgyline [PMID 19691856]; copper(II) sulfate [PMID 19549813]; cyclosporin A [PMID 25562108]; dicrotophos [PMID 28302478]; dorsomorphin [PMID 27188386]; doxorubicin [PMID 29803840]; entinostat [PMID 26272509, 27188386]; nickel atom [PMID 24768652, 25583101]; paracetamol [PMID 22230336, 26690555]; perfluorooctane-1-sulfonic acid [PMID 27153767]; phenylmercury acetate [PMID 26272509, 27188386]; potassium chromate [PMID 22079256]; quercetin [PMID 21632981].
CEP70 is affected by sodium arsenite [PMID 34032870]; sulforaphane [PMID 26833863]; sunitinib [PMID 31533062]; trichostatin A [PMID 24935251, 26272509, 27188386]; urethane [PMID 28818685]; valproic acid [PMID 23179753, 24383497, 24935251, 25979313, 26272509, 27188386 and 2 more]; vorinostat [PMID 27188386].
CEP70 is in a complex with AHR; RORA.